MNXR157007: Exchange of Pentadecanoyl Thanolamide (C15:0)

Reaction: Pentadecanoyl-EA (MNXM73153) [side 1] = Pentadecanoyl-EA (MNXM73153) [side 2]
Mass and charge balanced. Transport between compartments.

The same reaction in each source database:
- BiGG EX_pendecaeth_e (Exchange of Pentadecanoyl Thanolamide (C15:0)): Pentadecanoyl Thanolamide (C15:0) [model boundary] = Pentadecanoyl Thanolamide (C15:0) [extracellular]
